# Betacellulin (BTC)
Organism: Homo sapiens

Receptors in cell-cell communication lists:
1. EGFR (Epidermal growth factor receptor): listed by Kirouac 2010